Protein complexes predicted from mass spectrometry experiments, hu.MAP 3.0, confidence level 3 of 6 (1 is the highest)
Organism: Homo sapiens

Complex 08841.1: RNF10, UBE2E3
Complex 08842.1: KAT7, BRD1, BRPF1, JADE1, ING5, JADE3, KAT6A, MEAF6, JADE2, BRPF3, ING4
Complex 08843.1: HDAC3, TBL1X, NCOR1, GPS2, ANKRD11, TBL1Y, NCOR2
Complex 08844.1: H2AB1, P31941, NOL9
Complex 08845.1: ZNF749, ZNF12, ZNF17, LTBP2, ZNF497, ZNF611, ZNF607, PGPEP1
Complex 08846.1: CISD3, ZNF142, ARHGEF39, ZNF775, CACNG5
Complex 08847.1: BTAF1, PHGDH, MPDU1, STARD3, TMEM177, COA6, SLC18B1, NIPA1, ADCK1, SLC60A1, SRR, SEC61A2, DOP1B
Complex 08848.1: PPM1G, MCM4, MCM6, ARID5B, GON4L, HDIP1, MIER3, MIER1, BAHD1, H2BC1, CRAMP1, H2AJ, ANP32E, MACROH2A2, CDYL
Complex 08849.1: NDUFC2, TMEM126B, NDUFAF3, NDUFAF4, GPR34, NDUFAF1
Complex 08850.1: ZNF646, ZBTB24, ZKSCAN8, ZNF845
Complex 08851.1: SCRIB, SETD2
Complex 08852.1: DUSP3, RNF170
Complex 08853.1: PUDP, NLRP7
Complex 08854.1: RAD17, CHTF8, RFC4, RFC2, RFC5, RFC3, CHTF18, ATAD5, CDC6, DSCC1
Complex 08855.1: ACOX3, G6PD, FAM133B, FAM133A, EGLN1
Complex 08856.1: ATP5MGL, CHDH, HDHD5
Complex 08857.1: MATCAP1, EPM2AIP1, CITED1, BDH2, RLIM
Complex 08858.1: HTRA3, SCGB2A2, NOMO2, B4GALNT3, BRINP3, ADAMTS17, ADAMTS19, NXPE3
Complex 08859.1: ZMYM6, ZYX, CCAR1
Complex 08860.1: FBXW4, VBP1, PFDN5, WSB2
Complex 08861.1: ODAM, CES2, TMPRSS11D, STATH, CEACAM5, MGP, MUC1, FUT3, DPP4, NUCB2, SAMD9, CXCL17, RPTN, VSIG10L, FNDC5, C1orf116, KLK14, KLK13
Complex 08862.1: DHRS12, S100A3, PLCD1, SELENBP1, CALHM4, PYHIN1, HEPHL1, LYG2, DSG4, IL31RA, LRRC15, OR51E2, SPINK5, PADI3, CRYBG1
Complex 08863.1: ZNF136, EFEMP1, ZNF628, ZNF627, ZNF696, ZNF358
Complex 08864.1: FOXM1, PDF, GKN1
Complex 08865.1: GSE1, RCOR1
Complex 08866.1: ZNF865, AMD1, PAN2, ZNF805, USP54, CLEC11A
Complex 08867.1: MYO1C, CAMK2G
Complex 08868.1: TFRC, ABCD3, DHRS7B, CHSY1, MCU, RNF185, DNAJC11, CHCHD3, KIDINS220
Complex 08869.1: RBM6, RBM12B, TAF15, DDX17, KLF13
Complex 08870.1: INTS3, NABP2
Complex 08871.1: NBN, FAM219A, FBXO10
Complex 08872.1: NEMF, RBM6, PPIL4, NSRP1
Complex 08873.1: PNLIP, ZNF787, ETNK1
Complex 08874.1: AHCYL1, NOS1AP, PIP4K2A, AFF3, PIP4K2B, GRM3, MEX3C, MEX3B, PLCD3, PIP4K2C, PNISR, LENG8, DIP2C
Complex 08875.1: RPS6KA3, RPS6KA2, RPS6KA1
Complex 08876.1: PRPS1, LIPE, PRPSAP1
Complex 08877.1: PGBD2, PGBD1
Complex 08878.1: JAG1, SIRPD
Complex 08879.1: RAD17, RB1, CHTF8, RFC4, RFC2, RFC5, RFC3, CHTF18, ATAD5, CDC6, DSCC1
Complex 08880.1: PHF21A, RCOR3
